(3S)-diazinane-3-carboxylate biosynthesis in Streptomyces coelicolor A3(2)
Subsystem of Sco-GEM, a genome-scale metabolic model of Streptomyces coelicolor A3(2). It holds 1 reaction and 2 genes.
The model file names no subsystems; reactions are grouped by the subsystem or pathway that their identifiers have in BiGG, VMH, KEGG or MetaCyc, so a group may be only a fragment of its pathway.

reaction | equation | compartment | EC | gene rule | PMID
ornithine N-hydroxylase (NADH) | NADH + O2 + Ornithine => H2O + N5-hydroxy-L-ornithine + NAD+ | cytoplasm | 1.14.13.196 | G_SCO0498 or G_SCO6434 | -